Curated chemical-gene interactions, Comparative Toxicogenomics Database (part 1 of 4)
Organism: Rattus norvegicus

The compound results in decreased expression of mRNA:
- 6430548M08Rikl, Aacs, Aak1, Aass, Abat, Abca7, Abcb1a, Abcb9, Abcc4, Abcd2, Abcg3l1, Abhd14b, Abhd2, Ablim2, Ablim3, Acad10, Acadvl, Acan, Acap1, Acap2, Acat2, Ace, Acer2, Acer3, Ache, Ackr2, Acoxl, Acr, Acsl1, Acsl6, Acss1, Acss2, Actg2, Actn3, Actr3b, Actrt2, Acvr1c, Acy1, Acyp2, Adad2, Adam10, Adam11, Adam19, Adam4, Adam7, Adamdec1, Adamts15, Adamts17, Adamts2, Adamts4, Adap2, Adarb1, Adcy1, Adcy10, Adcy5, Adcy9, Add3, Adgrb1, Adgrg6, Adora1, Adora2a, Adpgk, Adprhl1, Adra1b, Adra1d, Adss1, Adtrp, Afap1l1, Aff3, Agl, Agpat5, Agt, Agtr1b, Agtr2, Ahsp, Aifm3, Ak2, Ak4, Akap12, Akap5, Akap7, Akr1c8, Akr1e2, Akr7a3, Alas2, Aldh1a1, Aldh1a2, Aldh3b1, Alox15, Alpk3, Ang, Ank1, Ank3, Ankk1, Ankrd27, Ankrd29, Ankrd33b, Ankrd34c, Ankrd35, Ankrd37, Ankrd40, Ankrd45, Ankrd61, Ankrd9, Ano1, Ano3, Ano4, Anp32a, Anxa11, Anxa2, Aoc3, Aopep, Ap1m2, Ap1s2, Apbb2, Apln, Apoa1, Apod, Apol3l1, Apol7bl1, Arc, Arfgef2, Arfgef3, Arhgap10, Arhgap12, Arhgap17, Arhgap20, Arhgap28, Arhgap9, Arhgef19, Arhgef26, Arhgef3, Arhgef37, Arhgef6, Arid3b, Arl2, Arl4d, Arl5c, Arl6ip5, Armc12, Armh4, Arpin, Arrdc2, Arrdc3, Arsg, Art1, Art3, Art5, Artn, As3mt (PMID 24780913)
- Asah2, Asb13, Asb18, Ascc2, Asgr1, Asgr2, Asic1, Aspa, Asphd1, Asphd2, Atf5, Atoh7, Atoh8, Atp10a, Atp11a, Atp12a, Atp13a4, Atp1a1, Atp1b2, Atp2a1, Atp2a2, Atp2b1, Atp2b2, Atp2b3, Atp4a, Atp6v0a2, Atp6v0a4, Atrnl1, Atxn1l, Atxn7l1, Avil, Avpr1b, Azin2, B3gnt2, B3gnt4, Baat, Bace1, Baz1b, Bbln, Bbox1, Bcar3, Bcat1, Bcl11b, Bcl2l15, Bcl3, Bcl6, Begain, Bend6, Bglap, Bhlhe23, Bhlhe40, Bhlhe41, Bicc1, Bin1, Bmf, Bmp1, Bmp3, Bmp8a, Bmx, Bnc2, Bok, Bpifa1, Bpifa5, Brd4, Brinp1, Bscl2, Bspry, Bst2, Btbd17, C13h1orf115, C17h6orf52, C1ql2, C1qtnf12, C1qtnf5, C1qtnf9, C2cd4d, C3h9orf50, C4bpb, C5h1orf210, C6, C7, C8h3orf18, Cables1, Cabp1, Cacna1a, Cacna1h, Cacna2d3, Cacnb4, Cacng2, Cacng4, Cacng7, Cadm2, Cadps2, Cald1, Calhm2, Camk1d, Camk1g, Camk2g, Camk2n1, Camk4, Camkk2, Camsap2, Camta1, Camta2, Cap2, Capn1, Capn13, Capn15, Capn6, Ca1, Ca14, Ca2, Ca4, Ca6, Ca7, Card19, Cartpt, Casq1, Casr, Castor1, Cav2, Cbln3, Cbx6, Cbx7, Cby2, Ccdc120, Ccdc127, Ccdc152, Ccdc27, Taco1, Ccdc6, Drc2, Ccdc69, Ccdc78, Ccdc88b, Ccdc89, Ccdc92, Ccl17, Ccl19, Ccl22, Ccl6, Ccn2, Ccn5, Ccn6, Ccng1, Ccnj, Ccp110, Ccrl2, Cd200r1, Cd302 (PMID 24780913)
- Cd34, Cd36, Cd36l1, Cd3e, Cd52, Cd59b, Cd70, Cd9, Cda, Cdc42ep1, Cdc42ep2, Cdc42ep4, Cdh15, Cdh19, Cdh22, Cdh7, Cdhr2, Cdk11b, Cdk18, Cdk6, Cdkn1a, Cdkn3, Cdr2, Cds1, Ceacam4, Ceacam16, Ceacam19, Cela3b, Cep170b, Cep76, Cercam, Cers2, Cers4, Cfap206, Cfc1, Cgrrf1, Chad, Chct1, Chga, Chit1, Chmp4c, Chn1, Chordc1, Chrm2, Chst11, Chst6, Chst8, Cilp, Cish, Cited4, Ckb, Cklf, Ckmt1, Clca1, Clca4l, Clcn4, Cldn10, Cldn12, Cldn18, Cldn23, Cldn9, Clec10a, Clec14a, Clec2d, Clec2dl1, Clec2g, Clec2l, Clgn, Clic4, Clic5, Clmn, Cln5, Clstn2, Clu, Cmbl, Cmc1, Cmc2, Cmpk2, Cmtm5, Cnbd2, Cnksr1, Cnksr3, Cnmd, Cnnm1, Cnp, Cntn3, Cntn4, Cntnap1, Coa7, Col11a2, Col13a1, Col15a1, Col18a1, Col1a1, Col27a1, Col4a4, Col6a1, Col7a1, Col8a1, Col9a2, Comp, Coro2b, Coro6, Coro7, Cox11, Cox6b2, Cox6c-ps1, Cox7b, Cox8b, Cpd, Cplx1, Cplx2, Cpm, Cpne9, Cpz, Crb3, Creb3l1, Creb5, Crebl2, Crhr2, Crispld1, Crispld2, Crlf1, Crtam, Cryaa, Cryab, Cryba1, Crybb3, Csgalnact2, Csrnp2, Csrp1, Cst7, Ctnna3, Ctrc, Cts7l1, Cttnbp2, Ctxn3, Cux1, Cx3cr1, Cxcl14, Ackr3, Cyb561d1, Cycs, Cyfip2, Cym, Cyp11b2, Cyp11b3, Cyp1b1, Cyp26a1, Cyp26b1 (PMID 24780913)
- Cyp27a1, Cyp2c79, Cyp2d4, Cyp2j10, Cyp2j3, Cyp2t1, Cyp2u1, Cyp3a9, Cyp4a1, Cyp4f18, Cyp51, Cytl1, Cyyr1, Dab2, Dact2, Dagla, Dalrd3, Dao, Dapk2, Dbndd2, Dbp, Dbx2, Dcbld2, Dck, Dclk3, Ddhd1, Ddhd2, Ddr1, Def8, Defa24, Defb27, Degs1, Degs2, Dennd2b, Dennd5a, Depdc7, Deptor, Derl3, Desi1, Dgka, Dgkb, Dgkh, Dgki, Dgkz, Dhcr24, Dhrs7, Dhx16, Diaph3, Dio1, Dio3, Dipk1c, Dipk2a, Disp2, Dixdc1, Dkk3, Dlc1, Dlg1, Dlgap2, Dlgap3, Dmd, Dmkn, Dmp1, Dnah1, Dnai7, Dnaja4, Dnajb13, Dnajb2, Dnajc27, Dnajc5, Dnase2b, Uox, Dnm1, Dnm1l, Dock9, Dot1l, Dpp10, Dppa2, Dpt, Dpy19l1, Dqx1, Drd5, Dusp10, Dusp9, Dynlt5, Ebp, Ece1, Ece2, Ecel1, Echdc3, Eda, Edn3, Ednrb, Efcc1, Efhd1, Efhd2, Efr3a, Egfl8, Egr1, Egr4, Ehhadh, Eif4g3, Eif5a2, Elapor2, Elf2, Elmo2, Elovl1, Elovl6, Elovl7, Emid1, Emx1, Endod1, Endou, Engase, Enpep, Enpp1, Enpp2, Enpp4, Enpp6, Enthd1, Entpd3, Entrep1, Epas1, Hlf, Epb41l3, Epb42, Epha4, Epha6, Ephb2, Ephb6, Ephx4, Epn2, Epn3, Eps15, Eps8l2, Erbb3, Erfl, Ermn, Errfi1, Esyt1, Etl4, Ets2, Etv3, Eva1a, Eva1b, Eva1c, Evi2a, Evpl, Evx1, Exoc3l4, Exoc6, Extl1, Extl3 (PMID 24780913)
- Eya2, F12, F3, Tf, Fa2h, Faah, Fads1, Fads2, Fads6, Fah, Fam107a, Fam135b, Fam151a, Fam180a, Fam181b, Fam20a, Fam24b, Fam53b, Fam78a, Sack1e, Fanca, Fap, Fat1, Fbxo2, Fbxo32, Fbxo34, Fbxw8, Fcgbpl1, Fcmr, Fdft1, Fdps, Fgf1, Fgf10, Fgf2, Fgf3, Fgf9, Fgfr1, Fgfr2, Fgfr3, Fgl2, Fgr, Fhdc1, Fibin, Fignl2, Fkbp14, Fkbp4, Flt4, Flvcr1, Flywch1, Fmnl1, Fnbp1, Fndc5, Fnip2, Folh1, Foxc1, Foxc2, Foxd4, Foxn2, Foxn3, Foxq1, Fpr1, Frmd5, Frmd6, Frzb, Fshb, Fst, Fstl4, Fuom, Fut1, Fxyd1, Fxyd3, Fxyd5, Fzd1, G0s2, Gabra1, Gabra4, Gabrb2, Gabrd, Gabrg2, Gabrq, Gad2, Gadd45a, Gadd45b, Gal, Galnt13, Galnt6, Galnt9, Galr2, Gamt, Gapdh-ps1, Gas1, Gas7, Gbe1, Gca, Gcat, Gcgr, Gchfr, Gdf11, Gfra2, Ggact, Ggct, Ghr, Gja3, Gjb1, Gjb2, Gjb6, Gjc2, Gjc3, Gk5, Gli1, Gli2, Glp1r, Glra1, Gls2, Gltp, Gmcl1, Gna12, Gna14, Gng11, Gng12, Gng8, Golga7b, Got1, Gpa33, Gpam, Gpat2, Gpatch4, Gpd1, Gpld1, Gpr12, Gpr137, Gpr137b, Gpr153, Gpr158, Gpr171, Ackr5, Gpr26, Gpr37, Gpr37l1, Gpr61, Gpr68, Gprc5b, Gprc5c, Gpx2, Gpx6, Gramd2a, Grb7, Grem1, Gria1, Gria3, Grin1 (PMID 24780913)
- Grin2a, Grin3b, Grk1, Grk3, Grk5, Grm2, Grm4, Grxcr2, Gsdmdl1, Gsn, Gsta3l1, Gstt2, Gstt3, Gtpbp6, Gtse1, Guca2b, Gucy1a2, Gucy2e, Gulp1, Gypc, H1f4, H2ac21, H2bc14, H2bc3, H2bc4, H3C7, H6pd, Habp4, Hacd4, Hadh, Hapln2, Hapln4, Hba-a2, Hbb-b1, Hbe2, Hbg1, Hcn2, Hdac11, Hdc, Hdhd3, Hecw1, Hes3, Heyl, Hgf, Hgsnat, Hhatl, Hhip, Hif3a, Hip1r, Hipk1, Hist1h2ao, Hist1h2bq, Hlcs, Hmgb1-ps33, Hmgcr, Hmgcs1, Homer1, Hopx, Hpdl, Hpn, Hr, Hrc, Hrh1, Hrh2, Hs1bp3, Hs3st1, Hs3st3a1, Hs6st3, Hsd11b1, Hsd17b11, Hsd17b3, Hsd17b7, Hsp90aa1, Hsp90b1, Hspa12a, Hspa4l, Hspb2, Hspb6, Hsph1, Htatip2, Htr1b, Htr1d, Htr5b, Htr6, Htra1, Hunk, Ibsp, Icmt, Idi1, Ier5, Ifi27l2a, Ifitm1, Ifitm2, Ifitm2-ps2, Ifitm6, Ifrd1, Ift27, Igfbp6, Igfbp7, Igh-6l1, Igsf21, Ihh, Il11, Il13ra1, Il17b, Il1rap, Il7r, Inhba, Inka2, Inpp5f, Inpp5j, Insc, Insig1, Ipo13, Iqsec2, Irag1, Irak2, Irak3, Irf5, Irf6, Irx4, Irx5, Ism1, Itga7, Itgb5, Itgb8, Itih3, Itk, Itpr1, Izumo1r, Jade2, Jakmip3, Jam3, Jcad, Jdp2, Josd2, Jph1, Jph3, Jup, Kank4, Kazn, Kcna1, Kcna2, Kcna7, Kcnab1, Kcnab2, Kcnab3, Kcnc1, Kcnc2, Kcnc3 (PMID 24780913)
- Kcne4, Kcng1, Kcng4, Kcnh3, Kcnh4, Kcnh5, Kcnh7, Kcnip2, Kcnip3, Kcnip4, Kcnj10, Kcnj11, Kcnj12, Kcnj16, Kcnj3, Kcnj6, Kcnk1, Kcnk6, Kcnk9, Kcnma1, Kcnq4, Kcns1, Kcnt1, Kctd11, Kctd16, Kctd8, Kdf1, Kdm6b, Kel, Kiaa0930, Kiaa1549, Kif13b, Kif1c, Klf9, Klhl29, Klhl31, Klhl4, Klhl42, Klk13, Klk6, Kmt5al2, Kndc1, Knop1, Krt222, Krt23, Krt4, Krt42, Krt5, Krt72, Krt81, Krt8-ps1, Krtap1-1, Ktn1, Ky, Lamb3, Lamp5, Lap3, Laptm4b, Lce1m, Paep, Lcn5, Ldlr, Ldlrap1, Lefty2, Lfng, Lgals5, Lgals9, Lgi1, Lgi3, Lgi4, Lhfpl6, Lhfpl7, Lhx9, Lig4, Limd1, Lmcd1, Lims2, Lin7b, Lingo3, Lipe, Liph, Litaf, Lkaaear1, Lmna, Lmntd1, Lmod1, Loxl2, Lpar1, Lpcat4, Lpin1, Lpin3, Lpp, Lratd2, Lrg1, Lrig1, Lrrc1, Lrrc10b, Lrrc32, Lrrc49, Lrrc51, Lrrc55, Lrrc8a, Lrrc8b, Lrrk2, Lrrn1, Lrrtm1, Lsp1, Ltbp1, Luzp1, Ly6e, Lynx1, Lypd10, Lypd5, Lypd6, Lyst, Lyzl4, Macrod1, Maf, Mag, Magix, Mal, Mamdc4, Manba, Mansc1, Mansc4, Maoa, Map1a, Map2k4, Map3k11, Map3k13, Map3k4, Map3k5, Map3k6, Map4, Map4k2, Map6d1, Map7, Mapk12, Mapk8ip3, Marchf2, Marchf8, Marveld2, Matk, Mcam, Mcee, Mcf2l, Me1, Med10, Medag, Megf11, Megf9 (PMID 24780913)
- Mepe, Mesp1, Metrn, Mettl8, Mfap3l, Mfap5, Mfn1, Mfsd12, Slc60a1, Mfsd6, Mgarp, Mgll, Mgp, Mical2, Mical3, Micall1, Mid1ip1, Miga2, Mip, Misp3, Mitf, Mknk1, Mme, Mmel1, Mmp23, Mmp25, Mmrn1, Mob3b, Mobp, Mocos, Mog, Mon1b, Mos, Mospd4, Mpdz, Mpp3, Mpp7, Mpped2, Mpzl3, Mrap, Mrgprb2, Mrgprd, Mro, Mroh7, Mrps21, Msmo1, Mt3, Mtarc1, Mtarc2, Mtcl1, Mtcp1, Mtfr1, Mtmr12, Mtmr2, Mtnr1a, Mtus1, Mvb12b, Mvd, Mvk, Mvp, Myadml2, Mybpc2, Myh10, Myh11, Myh14, Myh7b, Myl9, Mylk2, Myo1d, Myo6, Myom2, Myoz1, Myrf, Naa25, Naaa, Naaladl2, Nab2, Nacc2, Nagpa, Nalcn, Napa, Napb, Napepld, Napsa, Nat2, Nat8l, Nav2, Nbl1, Ncam2, Nceh1, Ncf4, Ndrg1, Ndrg2, Ndufa3, Ndufaf4, Ndufc2, Nectin1, Nedd4l, Nefh, Nefl, Nefm, Nek7, Neu2, Neurl1, Nexn, Nfasc, Nfic, Ngb, Nherf2, Nid2, Ninj2, Nipal4, Nkg7, Nkiras1, Nkr-p1c, Nkx6-2, Nkx6-3, Nlk, Nlrx1, Nmnat1, Nmnat2, Nod1, Nos1ap, Nostrin, Npas2, Npepl1, Nphp4, Npr1, Nptx1, Nqo2, Nr1d1, Nr1d2, Nr1h3, Nr1h4, Nr3c2, Nrg2, Nrgn, Nrip1, Nrip3, Nrn1l, Nrros, Nrtn, Nt5e, Ntn4, Ntng1, Ntrk1, Ntsr2, Nub1, Nudt18, Nudt4 (PMID 24780913)
- Numb, Nus1, Nxpe1, Nxpe2, Nyx, Ocm, Ogfod2, Ogt, Olfm3, Olfml1, Olr1433, Olr1454, Oma1, Opalin, Opcml, Or10g9b, Or10p22, Or12j3, Or12j4, Or13a27c, Or13p4, Or1o11, Or1x2d, Or2a57, Or2h2, Or2w6, Or2y11, Or2y1i, Or4a66b, Or4c11, Or4f14d, Or4f61b, Or51a25, Or51a39, Or51b6, Or51e1, Or51l4, Or52e15c, Or52n4d, Or56a5, Or5al7, Or5h26, Or5p76b, Or6c69b, Or6c74, Or8b46b, Or8g20b, Or8g26, Or8h7, Or8s5, Or8s8, Or9e1, Or9k7, Or9s27, Orai1, Osbp2, Osbpl1a, Osbpl6, Osr1, Ostf1, Otud3, Otud7b, Oxnad1, Oxr1, P2rx6, P2ry1, P2ry14, P2ry2, Pacsin2, Pacsin3, Padi2, Pafah2, Pagr1, Pak1, Pak5, Pals2, Pappa, Paqr4, Paqr5, Paqr6, Paqr7, Paqr8, Park7, Parp3, Patj, Pc, Pcdh12, Pcdh20, Pcdh7, Pcdh9, Pcdha1, Pced1bl1, Pcgf5, Pcolce, Pcolce2, Pcp4, Pcp4l1, Pcsk2, Pcsk6, Pctp, Pcyt2, Pde2a, Pde7b, Pde8a, Pde8b, Pdk2, Pdp1, Pdxk, Pdxkl1, Pdzd4, Pdzd8, Pdzd9, Pecam1, Penk, Per3, Pex11a, Pex5l, Pex6, Pfkfb3, Pfkfb4, Pepf, Pgam1, Pgap6, Pgf, Phf11, Phf11b, Phf7, Phlda2, Phlda3, Phldb1, Phldb2, Phospho1, Phox2a, Phtf1, Phykpl, Piga, Pigy, Pik3c2b, Pikfyve, Pip, Pip4k2a, Pip4k2b, Pip5k1b, Piwil2, Pla2g1b, Pla2g2d, Pla2g4a, Pla2g4d, Pla2g7, Plaat1 (PMID 24780913)
- Plaat3, Plaat5, Plac8, Plag1, Plcb4, Plcd3, Plcl1, Plcxd2, Pld5, Plec, Plek2, Plekha1, Plekha5, Plekhb1, Plekhd1, Plekhf1, Plekhg1, Plekhh1, Plekhh2, Plekho1, Plekho2, Plk5, Pllp, Pln, Plp1, Plpp2, Plpp6, Plppr5, Plvap, Plxdc1, Plxna2, Plxnb3, Plxnd1, Pm20d2, Pmp2, Pmp22, Pnkd, Pnlip, Pnpla2, Pnpla7, Pnpo, Pomc, Pon3, Por, Pou3f1, Pou3f4, Pou4f1, Ppard, Pparg, Ppargc1a, Ppargc1b, Ppcdc, Ppfibp2, Ppip5k1, Ppl, Ppm1f, Ppp1r11, Ppp1r14a, Ppp1r16b, Ppp1r1b, Ppp2r2c, Ppp3ca, Ppp3r1, Ppt2, Prb1, Prdm9, Prex2, Prg2, Prickle1, Prima1, Prkar1b, Prkca, Prkcel1, Prkcq, Prkcz, Prmt8, Prob1, Prodh1, Prom2, Prr18, Prb3, Prr5l, Prrg1, Prrt1, Prrt2, Prss53, Psd2, Psd3, Psen1, Psg29, Ptar1, Ptch1, Ptgds, Ptgis, Ptgr1, Ptgs2, Pthlh, Ptms, Ptpdc1, Ptpn3, Ptpn4, Ptprj, Ptprn2, Ptprv, Pura, Pvalb, Pwwp2b, Pxdn, Pygm, Qki, Rab15, Rab27a, Rab27b, Rab28, Rab6a, Rab7b, Rabl6, Ralbp1, Ramp1, Rap1a, Rap1gds1, Rara, Rarg, Rarres1, Rarres2, Rasal2, Rasd1, Rasd2, Rasgef1a, Rasgrf1, Rasgrp1, Rasgrp2, Rasl10a, Rasl11b, Rassf2, Rassf4, Rassf5, Rassf8, Rb1, Rbfox1, Rbfox3, Rbm20, Rbm38, Rcan2, Reep4, Rell1, Rell2, Relt, Rerg, Rffl (PMID 24780913)
- RGD1559747, Rgl3, Rgs10, Rgs11, Rgs3, Rgs4, Rgs6, Rgs7, Rgs8, Rhbdd1, Rhbdl2, Rhd, Rhod, Rhog, Rhpn1, Rida, Rilp, Rimbp2, Rimoc1, Rims1, Rin3, Rinl, Ripor3, Rnase4, Rnf112, Rnf141, Rnf144b, Rnf146, Rnf152, Rnf182, Rnf19b, Rnf207, Rnf39, Robo3, Robo4, Ropn1, Ror1, Rora, Rpap1, Rpe65, Rph3a, Rps4x-ps13, Rragd, Rras2, Rsad2, Rspo1, Rspo4, Rsrc1, RT1-A2, RT1-CE10, RT1-CE4, RT1-Cl, RT1-M3-1, Rtn4, Rtn4ip1, Runx1, Ryr2, S100a1, S100a6, S100b, S1pr1, S1pr5, Sall2, Samd4a, Samd5, Samhd1, Saxo4, Sbf1, Sc5d, Scara3, Scd, Scd4, Scel, Scgb1a1, Scly, Scn1a, Scn1b, Scn2a, Scn2b, Scn4b, Scn8a, Scnn1b, Scnn1g, Scrg1, Scrt1, Sct, Sdc1, Sdcbp2, Sdk2, Sdr16c6, Sds, Sdsl, Sec14l1, Sec16b, Secisbp2l, Sele, Selenom, Selenop, Selenot, Selenow, Selp, Sema3c, Sema3g, Sema4d, Sema7a, Septin4, Septin8, Serhl2, Serinc5, Serpina11, Serpina3c, Sertad2, Setd7, Sfrp5, Sft2d2, Sftpc, Sgca, Sgcz, Sgk1, Sgk2, Sgpp2, Sgtb, Sh2b2, Sh3bgr, Sh3bgrl2, Sh3pxd2a, Sh3rf2, Sh3rf3, Sh3tc1, Shank3, Shbg, Shc1, Shisa3, Shisa7, Shisa8, Shroom2, Sirt2, Slain1, Slamf1, Slc12a1, Slc12a2, Slc12a3, Slc12a5, Slc12a6, Slc13a3, Slc13a5, Slc14a2, Slc15a1, Slc15a3, Slc16a14 (PMID 24780913)
- Slc16a3, Slc16a4, Slc16a6, Slc17a8, Slc18a1, Slc18a3, Slc19a3, Slc1a2, Slc20a2, Slc22a2, Slc22a23, Slc22a25, Slc22a6, Slc22a7, Slc23a2, Slc24a2, Slc24a3, Slc25a1, Slc25a13, Slc25a33, Slc25a35, Slc25a37, Slc25a5, Slc26a10, Slc26a2, Slc2a13, Slc2a4, Slc31a2, Slc32a1, Slc35g1, Slc36a1, Slc38a6, Slc39a4, Slc3a1, Slc43a2, Slc44a1, Slc44a2, Slc44a3, Slc44a4, Slc45a3, Slc48a1, Slc49a3, Slc4a1, Slc4a11, Slc4a2, Slc4a4, Slc4a8, Slc5a11, Slc66a2, Slc66a3, Slc6a11, Slc6a13, Slc6a20a, Slc6a8, Slc6a9, Slc7a10, Slc8a2, Slc8b1, Slc9a7, Slco1a4, Slco1a5, Slco1a6, Slco3a1, Slitrk6, Slpi, Slurp2, Smad7, Smg1, Smim29, Smokxl2, Smr3b, Smyd1, Snai1, Snap25, Snapc5, Snca, Sncb, Snrk, Sntg1, Snx19, Snx24, Snx33, Socs5, Sod3, Sorbs1, Sorl1, Sowahb, Sox17, Sp2, Sp9, Spag1, Spag8, Spata31d1, Spcs3, Specc1, Spink8, Spint1, Spire1, Spmap2, Spn, Spock3, Spon1, Spon2, Spopfm2l2, Spp1, Spring1, Sprr1a, Sptbn1, Sptbn2, Sptbn5, Sptssb, Sqle, Sqor, Srd5a1, Srxn1, Sstr4, Ssx2ip, St18, St3gal2, St6galnac2, St8sia5, Stac, Stac2, Stambp, Stard10, Stard13, Stard4, Stard5, Stard8, Stat1, Stat5a, Stat5b, Stat6, Stau1, Stc1, Steap1, Steap2, Stfa2l1, Stim1, Stk39, Strc, Strn, Stx19, Stx1b, Stx8, Stxbp1, Stxbp5l, Sufu, Sugct, Sult6b1 (PMID 24780913)
- Sun5, Susd2, Susd4, Sv2c, Svip, Svop, Syce1, Sycp2, Syne1, Syne3, Syne4, Syngr2, Synj2, Syt12, Syt2, Syt3, Syt7, Sytl1, Sytl4, Tac3, Tagln3, Tango2, Taok3, Tapbpl, Tbc1d2, Tbc1d4, Tbcel, Tbk1, Tbx1, Tbx18, Tbx19, Tbx3, Tcap, Tcea3, Tcrav8s8, TDPOZ1, Tecta, Tek, Tekt3, Tekt4, Tent5c, Tesc, Tesk2, Tfap2d, Tfe3, Tfeb, Tff1, Tff3, Tfpi, Tgfbi, Tgm3, Tgoln2, Them6, Themis2, Thpol1, Thy1, Timp4, Tinagl1, Tjap1, Tjp1, Tjp2, Tjp3, Tlcd1, Tm4sf1, Tm6sf1, Tm7sf2, Tmbim1, Tmem127, Tmem129, Tmem132d, Tmem140, Tmem196, Tmem229a, Tmem25, Tmem252, Tmem278, Tmem41a, Tmem44, Tmem47, Tmem51, Tmem63a, Tmem65, Tmem98, Tmigd1, Tmod1, Tmprss15, Tmprss3, Tmprss5, Tmprss7, Tmt1a, Tmtc1, Tmtc3, Tmx4, Tnfrsf11a, Tnfrsf12a, Tnfrsf14, Tnfrsf9, Tnfsf13, Tnfsf9, Tnnc2, Tnrc6a, Tns1, Tnxa-ps1, Tnxb, Tob2, Tom1, Tom1l1, Tomm34, Tomm40l, Tor4a, Tp53i3, Tp53inp2, Tpbg, Tpcn1, Tpd52, Tph2, Tpm2, Tppp3, Tprn, Tpsab1, Tpsb2, Tradd, Traf3ip2, Trak2, Treml1, Trex2, Trhde, Mlnr, Trim14, Trim31, Trim42, Trim54, Trmt61a, Trpc4, Trpm2, Trpm3, Trpm4, Trpv3, Tsc22d3, Tsc22d4, Tspan2, Tspan9, Ttc39a, Ttc9b, Ttl, Ttll7, Ttr, Tuba3a, Tuba8, Tubb4a (PMID 24780913)
- Tulp1, Tut1, Txn1, Tyro3, Ubac1, Ubash3b, Ube2q2l, Ube2ql1, Ubl7, Ubqln2, Ubtd2, Ucma, Ucn, Ugt1a9, Ugt2b1, Ugt8, Umod, Unc13d, Unc5b, Upb1, Upk2, Upk3a, Upp1, Urah, Usp2, Usp28, Usp31, Usp48, Usp49, Usp54, Ust, Utp20, Uts2, Vamp1, Vamp5, Vav3, Vax1, Vcl, Vegfa, Vill, Vmp1, Vom1r28, Vom1r57, Vom1r59, Vom1r78, Vom2r13, Vom2r15, Vom2r40, Vom2r60, Vom2r71, Vsig8, Vsnl1, Vstm5, Vtn, Vwa5b2, Vwa7, Vwf, Wasl, Wbp1, Wbp2, Wdr19, Wee1, Wfdc1, Whrn, Wipf3, Wls, Wnt10a, Wnt10b, Wnt16, Wnt2, Wnt2b, Wnt4, Wnt5b, Wnt6, Wscd1, Wwc2, Xdh, Xirp1, Xkr6, Xpnpep3, Xpr1, Yif1a, Zar1, Zbtb7a, Zbtb7b, Zdhhc17, Zdhhc24, Zfhx3, Zfp157, Zfp174, Zfp189, Zfp276, Zfp296, Zfp385a, Zfp385b, Zfp385d, Zfp410, Zfp503, Zfp592, Zfp7, Zfp703, Zfp764, Zfp93, Zfyve28, Zfyve9, Zic1, Zic2, Zrsr2, Zswim5 (PMID 24780913)
- Aamdc, Aasdh, Abca1, Abca8, Abcc8, Abcg3, Abcg3l2, Abcg4, Abcg5, Abhd5, Abi3bp, Abtb1, Acaca, Acad11, Acbd4, Acbd5, Ackr4, Acsm3, Acvr1, Adam1a, Adam22, Adam34l, Adamts18, Adamtsl1, Adamtsl4, Adamtsl5, Adar, Adat2, Adck5, Adcy7, Adh1c, Adh6a, Adhfe1, Adnp, Adrb2, Afmid, Ager, Ago4, Aifm2, Aig1, Akap1, Akap10, Akap11, Akap17a, Akap17b, Akap8l, Akr1c19, Alcam, Aldh1a3, Aldh3a1, Aldh4a1, Aldob, Aldoc, Alk, Alkbh1, Alkbh7, Alpk1, Als2, Amn1, Amotl2, Ang2, Angptl6, Ankmy2, Ankra2, Ankrd10, Ankrd12, Ankrd16, Ankrd34a, Ankrd34b, Ankrd42, Anks1a, Anks3, Ankzf1, Antxr1, Antxr2, Ap4m1, Ap5b1, Apbb1, Apbb3, Apip, Aplp1, Apoc1, Apoe, Apom, Appl2, Ar, Arap2, Arfgap2, Arhgap1, Arhgap35, Arhgap36, Arhgef11, Arhgef12, Arhgef18, Arhgef38, Arhgef9, Arid4a, Arid4b, Arih2, Ark2c, Arl13b, Armc10, Armc8, Armcx2, Armcx6, Arnt2, Arr3, Arrdc1, Asb1, Asb15, Asb5, Asxl1, Atf2, Atf4, Atf7ip, Atg10, Atg14, Atg16l2, Atn1, Atp13a2, Atp1a2, Atp2c1, Atrip, Atxn2l, Aurkc, Axin2, Axl, B3galt1, B3galt2, B3gat1, Barx2, Baz2b, Bbs10, Bbs2, Bbs4, Bbs5, Bbs9, Bcdin3d, Bckdha, Bcl2, Bcl9, Bcorl1, Bend5, Best2, Bhlhe22, Bhmt, Bicd1, Bles03, Blzf1, Bmp4 (PMID 30047161)
- Bmp5, Bnip3l, Bola1, Bphl, Bpifb2, Brpf1, Bsn, Btbd2, Btf3, Btg1, C1qtnf1, C1qtnf4, C5, Cabp7, Cacnb1, Cadm1, Cage1, Calca, Calcb, Calml4, Capns2, Ca11, Ca5a, Carf, Dnai7, Casc3, Golm2, Casp12, Casp2, Cbfa2t2, Cbll1, Cby3, Cc2d1a, Cc2d2a, Ccar1, Ccdc112, Ccdc125, Ccdc136, Ccdc141, Ccdc142, Ccdc17, Ccdc171, Cfap210, Ccdc181, Ccdc28a, Ccdc30, Ccdc62, Ccdc71l, Ccdc88a, Ccl24, Ccl25, Ccl27, Ccng2, Ccni, Ccnl1, Ccnl2, Ccnt2, Ccr6, Ccr9, Ccsap, Cct8l2, Scart1, Cd200, Cd2ap, Cd47, Cdc14b, Cdh23, Cdh24, Cdh4, Cdip1, Cdkl1, Cdkn2aip, Cdx1, Cdyl2, Ceacam9, Cela2a, Celf2, Celf3, Celf4, Celf5, Cenpv, Cep19, Cep290, Cep95, Cers6, Cert1, Ces1a, Cetn4, Cfap100, Cfd, Chd2, Chd8, Chdh, Chek2, Chgb, Chkb, Chmp4b, Cimap1b, Cirsr, Cited1, Ciz1, Clasrp, Clca2, Cldn1, Clec12b, Clk1, Clk2, Clk3, Clk4, Clock, Cngb1, Cnot2, Cnst, Cntrl, Col4a3, Col4a5, Cops2, Cops7b, Cp, Cpap, Cpe, Cpeb1, Cpeb4, Cped1, Cpne8, Cpsf4, Cpvl, Crabp1, Crbn, Crcp, Crebrf, Crisp1, Crtap, Crxos1, Csn1s2b, Csnk1g1, Csnk2a2, Csrnp3, Cst3, Ctbp2, Ctf1, Ctnnal1, Ctnnd1, Ctu1, Cul9, Cxadr, Cxadrl1, Cxcl3, Cyb5r2, Cyp2ab1 (PMID 30047161)
- Cyp2b2, Cyp2c23, Cyp2c6, Cyp2r1, Cyp4b1, Cytip, Dapk1, Dapl1, Dazl, Dcaf4, Dcdc2a, Dclk1, Dclk2, Dclre1c, Dcn, Dcst2, Dctn4, Dcun1d2, Dcun1d4, Dcx, Ddx17, Ddx20, Ddx47, Ddx5, Dear, Defb1, Defb51, Dennd6a, Dffb, Gsdme, Dhrsx, Dip2c, Dlg3, Dlk1, Dlk2, Dll3, Dmrtc1a, Dmtn, Dna2, Dnaaf1, Dnah10, Dnah11, Dnajc28, Dnajc4, Dnase1l3, Dner, Dock7, Dpf2, Dppa3l1, Dpyd, Dpysl2, Dpysl4, Drgx, Drosha, Dscam, Dst, Dstyk, Dtwd1, Dtx1, Dtx3, Dync2h1, Dzank1, Ech1, Echdc2, Edar, Edc4, Eef2k, Eepd1, Efemp1, Efnb3, Egfl6, Egfr, Egln1, Ehbp1, Ehmt2, Eid3, Eif1, Eif2s3, Eif4a2, Elavl2, Elavl3, Elavl4, Elf1, Elk4, Ell, Elmod3, Emc1, Eml4, Eml5, Emx2, Enc1, Enkd1, Eno2, Eno3, Enpp5, Ep300, Epb41l4a, Epc2, Epdr1, Ephx2, Epm2aip1, Epn1, Eppin, Eps8l1, Erc2, Ercc6l2, Ereg, Ern1, Etaa1, Exoc6b, Ezh1, Eeig2, Fam110b, Fam117b, Fam124a, Fam13b, Fam151b, Nalf1, Fam161b, Fam184a, Tasor, Atosa, Fam227a, Fam227b, Shld2, Fam3a, Ripor2, Dipk1b, Fam8a1, Fance, Fancl, Farp2, Fastkd3, Faxdc2, Fbxl20, Fbxl22, Fbxl4, Fbxo27, Fbxo3, Fbxo46, Ferd3l, Fez1, Ffar2, Ffar4, Fgf12, Fggy, Fiz1, Fktn, Flrt3, Fmo1 (PMID 30047161)
- Fmo2, Fmod, Fn3k, Fnbp1l, Fnbp4, Foxa2, Foxb1, Foxj2, Foxp1, Frem2, Frmd1, Frrs1l, Frs2, Fry, Fryl, Fscn3, Fuz, C1h19orf48, Fyttd1, Gabarapl1, Gabarapl2, Gabbr1, Gabbr2, Gabrb1, Gad1, Galr1, Galt, Ganc, Gas2, Drc4, Castor1, Gcfc2, Gch1, Gdap1, Gdap1l1, Gdf10, Gemin2, Gemin8, Gfra1, Gfra4, Gga3, Ghrh, Gimap7, Gimap9, Gldn, Gli4, Glipr1l2, Glra2, Gmeb2, Gnao1, Gpatch8, Gpbp1, Gpbp1l1, Gpc3, Gpr146, Gpr155, Gpr19, Gpr62, Gprasp1, Gprasp2, Gprin3, Gramd1a, Gramd1c, Grem2, Grin3a, Grip1, Grpel2, Gse1, Gstm2, Gstm5, Qtman, Gtf2i, Gtf2ird1, Gtf2ird2, Gtf3c1, Gtsf1, H1f0, H2ac25, H2bc27, Hapln3, Harbi1, Haus8, Hdac10, Herc1, Herc4, Hes6, Hgfac, Hic2, Hinfp, Hipk4, Hmg20a, Hmga1, Hoxa9, Hoxb7, Hpcal1, Hps4, Plaat1, Hsd17b1, Htatsf1, Htr2b, Htr3a, Iah1, Iffo1, Ifnar2, Ift46, Ift70b, Igf1r, Igf2, Igflr1, Iglon5, Igsf10, Elp1, Il11ra1, Il15, Il18r1, Il1r2, Il4r, Il5, Ildr1, Impact, Ina, Ing4, Inha, Ino80b, Inpp5k, Ins1, Insm2, Invs, Ip6k1, Ip6k2, Iqcb1, Iqcf2, Irf3, Irs1, Irs4, Irx1, Irx2, Isl1, Itga2b, Itgb4, Itgb6, Itm2a, Jade1, Jag1, Jak2, Jmjd6, Jrkl, Kank2, Kansl1, Kbtbd3 (PMID 30047161)
- Kbtbd4, Kcnb1, Kcnb2, Kcnd2, Kcng3, Kcnh1, Kcnj1, Kcnj14, Kcnj9, Kcnk12, Kcnmb2, Kctd14, Kctd4, Kdm3a, Kdm4a, Kdm5b, Khdc1b, Khk, Kidins220, Kif1b, Kifc2, Kifc3, Kin, Klc4, Klf1, Klf13, Klf14, Klhdc1, Klhdc8b, Klhdc9, Klhl22, Klhl24, Klhl26, Klhl32, Klhl41, Kmt2a, Kmt2c, Kmt2e, Krabd3, Krt15, Krt2, Krt24, Krt25, Krt7, L3mbtl3, Lama3, Lamb2, Lcn12, Lcor, Ldb1, Lemd3, Lenep, Leng1, Leng8, Letmd1, Lhfpl5, Lhx2, Lhx8, Lima1, Lime1, Lin28a, Lipg, Lmnb1, Lnpep, Lnx1, Lonrf2, Lpar2, Adgrl3, Lrch1, Lrif1, Lrp1, Lrp11, Lrp2, Lrp3, Lrpap1, Lrrc45, Lrrc61, Lrrk1, Lrrn4cl, Lrrtm4, Lsamp, Ltbp4, Ltn1, Luc7l2, Luc7l3, Ly49s7, Lypd3, Lztr1, Maf1, Man1a1, Man2a2, Map1lc3b, Map2k6, Map3k12, Map3k2, Map6, Mapk1ip1, Mapk1ip1l, Mapt, Masp1, Mast1, Mavs, Max, Mbd1, Mbd4, Mbd6, Mbip, Mbnl1, Mbnl2, Mboat2, Mbtd1, Mchr1, Mcmdc2, Mecp2, Med12, Med13, Med31, Meis1, Meis2, Mepce, Metap1, Eef1akmt2, Mettl17, Mettl25, Mettl3, Mettl9, Mex3a, Mfhas1, Mga, Mib2, Mical2, Mier2, Mier3, Mindy3, Mios, Mipol1, Mixl1, Mks1, Mlxipl, Mmp27, Mob2, Morn1, Morn4, Pals1, Mppe1, Mpzl2, Mrgprb4, Mrpl10, Mrpl9, Ms4a10 (PMID 30047161)
- Msantd2, Msl2, Msl3l2, Mslnl, Mss51, Mt2, Mta1, Mthfr, Mtif2, Mtmr11, Mtss1, Mturn, Mtus2, Muc1, Mup4, Mup5, Mx1, Mx2, Mxi1, Mxra8, Mycn, Mylip, Mynn, Myo3b, Mysm1, Mzf1, Nadk2, Nags, Nap1l3, Nap1l5, Narf, Nat14, Nat8b, Nbeal1, Nbr1, Ncam1, Ncoa6, Ncor1, Ndn, Ndnf, Ndor1, Ndrg3, Ndrg4, Ndufab1, Nebl, Nedd4, Nek5, Nek8, Neu3, Neurod1, Neurod2, Neurog2, Nfat5, Nfatc3, Nfe2l3, Nfia, Nfkbil1, Nfrkb, Nfx1, Ngdn, Ngrn, Nhej1, Nicn1, Nipbl, Nipsnap1, Nkain3, Nkd2, Nkx2-6, Nme7, Nmral1, Nmu, Nob1, Noxa1, Npff, Nphs1, Npm1, Npr2, Nprl2, Nr2c1, Nrbf2, Nrbp2, Nrcam, Nrf1, Nrxn1, Nsun7, Nt5m, Ntrk2, NUDT10, Nudt12, Nudt15, Nudt16, Nudt2, Nup98, Nxf1, Nxpe4, Oas1b, Oas3, Obp3, Ocrl, Ogfr, Onecut1, Onecut2, Ooep, Opn4, Orc2, Otor, Otos, Otx2, Oxa1l, P2rx3, P4ha1, P4htm, Pabpc1, Pabpc4l, Padi4, Paip1, Paip2, Paip2b, Palm, Pam, Pamr1, Pard6a, Parp11, Parp6, Parp8, Pax3, Pbx2, Pcbp2, Pcdhac2, Pcdhb21, Pcdhga2, Pcdhga7, Pced1a, Pcgf1, Pcm1, Pcnx4, Pcsk1, Pcsk1n, Pcyox1l, Pdc, Pde12, Pde4a, Pde7a, Pdrg1, Pdzd2, Pebp4, Pex19, Pfas, Pfdn5, Pfkfb2 (PMID 30047161)
- Pfkm, Phc1, Phf1, Phf12, Phf14, Phkb, Phyhip, Pi4kb, Pias1, Pigl, Pigv, Pigx, Pik3ca, Pik3ip1, Pik3r1, Pim1, Pink1, Pipox, Pkhd1l1, Pkn1, Pkp2, Pkp4, Pla2g10, Pla2g15, Plaat3, Plau, Plch2, Plcl2, Plcxd3, Pld3, Plekha4, Plekha7, Plekhn1, Plod2, Pms2, Pnn, Pnpla8, Pnrc1, Podxl2, Polk, Polr3gl, Polrmt, Pomgnt2, Porcn, Pot1b, Pou6f1, Ppip5k2, Ppm1j, Ppm1k, Ppp1r1a, Ppp1r3c, Ppp1r9a, Ppp2r3a, Ppp4r2, Prdm10, Prdm2, Prdm4, Prdm5, Prkab2, Prkacb, Prkd2, Prkra, Prkrip1, Prl8a7, Prl8a9, Prlr, Prm1, Prom1, Prp2, Prp2l1, Prpf18, Prpf6, Prr14, Prr19, Prr22, Prss30, Prss41, Prss47, Prune1, Prune2, Ptbp2, Ptpn21, Ptprn, Ptprq, Ptprr, Ptpru, Pttg1ip, Pum1, Purg, Pwwp2a, Pxmp2, Qars1, Qser1, Qsox1, R3hcc1l, R3hdm2, Rab11fip2, Rab3b, Rab40b, Rab9a, Rad50, Rad52, Rad9b, Raet1l, Rai1, Ralgapa1, Rap2b, Rapgef3, Rapgef6, Rarb, Rasa4, Raver2, Rb1cc1, Rbbp9, Rbl2, Rbm12b, Rbm15, Rbm24, Rbm39, Rbm5, Rbp4, Rbpj, Rbpjl, Rd3, Reck, Reep1, Reln, Rep15, Rere, Resp18, Ret, Rev3l, Rfk, Rftn2, Rfx5, Rfx7, Rfxank, Rgma, Rgs9, Rgs9bp, Rhbdl1, Rhebl1, Rhobtb2, Rhof, Rhoh, Rictor, Rilpl1, Rims2, Rin2, Ripk1 (PMID 30047161)
- Ripk4, Rmnd1, Rnf113a2, Rnf125, Rnf138, Rnf14, Rnf185, Rnf215, Rnf31, Rnf41, Rnf8, Rnpep, Rp9, Rph3al, Rpl34, Rpp25l, Rprd1a, Rprm, Rps13, Rps23, Rps25, Rps28, Rps6kb2, Rrn3, Rrp7a, Rsbn1, Rspry1, Rsrc2, RT1-M4, Rtn2, Rtp3, Rundc3a, Runx1t1, Rwdd3, Rxfp3, Rxra, S100pbp, Safb, Safb2, Sag, Sall1, Sap25, Satb1, Scaf8, Scai, Scaper, Scara5, Scg2, Scg3, Scg5, Scgn, Scx, Sde2, Sec14l3, Sec23a, Sec31a, Sel1l3, Selenbp1, Sema4b, Sema4f, Senp6, Senp7, Senp8, Serinc1, Serpinb6a, Serpinb6b, Serpinb9, Serpini1, Sert1, Sesn2, Setdb1, Sez6l2, Sftpd, Sfxn2, Sgcg, Rskr, Sgsm1, Sh2b1, Sh2d5, Sh3yl1, Shank1, Shd, Shmt1, Siah1, Siglec1, Sipa1l3, Sirpb2, Sirt3, Sirt4, Six4, Skap1, Slbp, Slc10a1, Slc17a5, Slc18a2, Slc1a3, Slc1a7, Slc25a14, Slc25a23, Slc25a36, Slc25a36l1, Slc25a38, Slc27a2, Slc29a4, Slc2a3, Slc35a4, Slc35a5, Slc35g3, Slc38a4, Slc38a5, Slc38a9, Slc39a14, Slc51a, Slc5a2, Slc6a17, Slc7a13, Slc7a14, Slc7a3, Slc8a1, Slc9a5, Slit2, Slitrk3, Slmap, Slpi-ps1, Slx1b, Smad2, Smad9, Smarca1, Smarca2, Smarcd2, Smco3, Ppp4r3b, Smg6, Smim3, Sms, Snapc4, Snrpn, Sntb1, Snurf, Snx16, Snx27, Sobp, Mtcl1, Sox2, Sox4, Sp1, Sp4, Spag11b, Spast, Spata20 (PMID 30047161)

Compound: Propylthiouracil (MeSH D011441)
